A lipid-related gene of Danio rerio (LIPID MAPS Proteome Database).

Function: Binds free fatty acids and their coenzyme A derivatives, bilirubin, and some other small molecules in the cytoplasm. May be involved in intracellular lipid transport (By similarity).
Similarity: Belongs to the calycin superfamily. Fatty-acid binding protein (FABP) family.
Subcellular Location: Cytoplasm .
Tissue Specificity: In adults, weakly expressed in the intestine.
GO function: fatty acid binding (ISS); transporter activity (IEA)
GO component: cytoplasm (IEA)
Domains: Calycin; Calycin-like; Cytosolic fatty-acid binding

Name of this entry: fabp1a, fatty acid binding protein 1a, liver (Danio rerio).